# phosphoribosylformylglycinamide synthetase (Phosphoribosylformylglycinamidine synthase, purL, UniProt P15254)

Organism: Escherichia coli K-12
Cofactors: Magnesium
EC: 6.3.5.3

## Reactions catalysed
5'-Phosphoribosyl-N-formylglycinamide + Water + L-Glutamine + Adenosine triphosphate => 2-(Formamido)-N1-(5-phospho-D-ribosyl)acetamidine + L-Glutamic acid + Phosphate + Adenosine diphosphate + Hydrogen Ion

## Function
Involved in catalytic activity. ATP + N(2)-formyl-N(1)-(5-phospho-D- ribosyl)glycinamide + L-glutamine + H(2)O = ADP + phosphate + 2- (formamido)-N(1)-(5-phospho-D-ribosyl)acetamidine + L-glutamate.